Candidate Homo sapiens genes, from OCR of the figure and alias matching: MIR204, MIR1181, NUAK1, CDH1, TF, IGF1, EEF1D, HDAC1, MMP2, MMP9, MIR143, SMAD3, NUAK2, SMAD2

Caption: Schematic representation of NUAK1 and NUAK2 upstream and downstream targets. NUAK1/2 downstream targets are indicated with blue arrows (NUAK1) and green arrows (NUAK2). The direction of the arrow indicates whether the regulation of NUAK1/2 is direct (up arrow) or inverse (down arrow). Depicted in the cytoplasmic membrane are different protein receptors. Cytoskeleton proteins as well as cytoplasmic proteins and micro RNAs are represented in the cytosol. Proteins with square icons represent transcription factors. NUAK1 downstream targets involve different members of adhesion and cytoskeleton proteins such as vimentin and E-cadherin which share a similar role in invasion and metastasis. NUAK2 regulates different transcription factors related to pro-inflammatory cytokines which in turn activate the TGF-β signaling pathway ending a positive feedback loop. Conversely, NUAK1 protein negatively regulates TGF-β downstream signaling targets. Figure created in Biorender.com.
Paper: NUAK Kinases: Brain–Ovary Axis. Ester Molina, et al. Cells. 2021 Oct;10(10):2760. PMC8535158, F4
Pathway figure: NUAK Kinases: Brain–Ovary Axis
